RHEA:69819: flavin-containing monooxygenase

Enzyme classification: EC 1.14.13.8, flavin-containing monooxygenase
Equation: hypotaurine + NADPH + O2 + H(+) = taurine + NADP(+) + H2O
Left side:
- hypotaurine [hypotaurine zwitterion]: CHEBI:57853; formula C2H7NO2S, charge 0; SMILES [NH3+]CCS(=O)[O-]
- NADPH [NADPH(4−)]: CHEBI:57783; formula C21H26N7O17P3, charge -4; SMILES NC(=O)C1=CN([C@@H]2O[C@H](COP(=O)([O-])OP(=O)([O-])OC[C@H]3O[C@@H](n4cnc5c(N)ncnc54)[C@H](OP(=O)([O-])[O-])[C@@H]3O)[C@@H](O)[C@H]2O)C=CC1
- O2 [dioxygen]: CHEBI:15379; formula O2, charge 0; SMILES O=O
- H(+) [hydron]: CHEBI:15378; formula H, charge 1; SMILES [H+]
Right side:
- taurine [taurine zwitterion]: CHEBI:507393; formula C2H7NO3S, charge 0; SMILES [NH3+]CCS(=O)(=O)[O-]
- NADP(+) [NADP(3−)]: CHEBI:58349; formula C21H25N7O17P3, charge -3; SMILES NC(=O)c1ccc[n+]([C@@H]2O[C@H](COP(=O)([O-])OP(=O)([O-])OC[C@H]3O[C@@H](n4cnc5c(N)ncnc54)[C@H](OP(=O)([O-])[O-])[C@@H]3O)[C@@H](O)[C@H]2O)c1
- H2O [water]: CHEBI:15377; formula H2O, charge 0; SMILES O
Reaction SMILES (left to right): [NH3+]CCS(=O)[O-].NC(=O)C1=CN([C@@H]2O[C@H](COP(=O)([O-])OP(=O)([O-])OC[C@H]3O[C@@H](N4C=NC5=C4N=CN=C5N)[C@H](OP(=O)([O-])[O-])[C@@H]3O)[C@@H](O)[C@H]2O)C=CC1.O=O.[H+]>>[NH3+]CCS(=O)(=O)[O-].NC(=O)C1=CC=C[N+]([C@@H]2O[C@H](COP(=O)([O-])OP(=O)([O-])OC[C@H]3O[C@@H](N4C=NC5=C4N=CN=C5N)[C@H](OP(=O)([O-])[O-])[C@@H]3O)[C@@H](O)[C@H]2O)=C1.[H]O[H]
Status: approved, chemically balanced.
Gene Ontology function: GO:0047822 hypotaurine monooxygenase activity
Cross-references: MetaCyc HYPOTAURINE-DEHYDROGENASE-RXN; Reactome R-HSA-1655453.6; KEGG R12959

Enzymes curated in Swiss-Prot (15 proteins, 10 organisms):
- Homo sapiens (Human): FMO3, Flavin-containing monooxygenase 3 (P31513; physiological direction left-to-right; experimental; PMID:32156684); FMO1, Flavin-containing monooxygenase 1 (Q01740; physiological direction left-to-right; experimental; PMID:32156684)
- Mus musculus (Mouse): Fmo1, Flavin-containing monooxygenase 1 (P50285; physiological direction left-to-right; experimental; PMID:32156684); Fmo3, Flavin-containing monooxygenase 3 (P97501; physiological direction left-to-right; by similarity)
- Bos taurus (Bovine): FMO3, Flavin-containing monooxygenase 3 (Q8HYJ9; physiological direction left-to-right; by similarity)
- Canis lupus familiaris (Dog) (Canis familiaris): FMO3, Flavin-containing monooxygenase 3 (Q95LA1; physiological direction left-to-right; by similarity); FMO1, Flavin-containing monooxygenase 1 (Q95LA2; physiological direction left-to-right; by similarity)
- Cavia porcellus (Guinea pig): FMO3, Flavin-containing monooxygenase 3 (P49328; physiological direction left-to-right; by similarity)
- Macaca mulatta (Rhesus macaque): FMO3, Flavin-containing monooxygenase 3 (Q8SPQ7; physiological direction left-to-right; by similarity)
- Oryctolagus cuniculus (Rabbit): FMO1, Flavin-containing monooxygenase 1 (P17636; physiological direction left-to-right; by similarity); FMO3, Flavin-containing monooxygenase 3 (P32417; physiological direction left-to-right; by similarity)
- Pan troglodytes (Chimpanzee): FMO3, Flavin-containing monooxygenase 3 (Q7YS44; physiological direction left-to-right; by similarity)
- Rattus norvegicus (Rat): Fmo1, Flavin-containing monooxygenase 1 (P36365; physiological direction left-to-right; by similarity); Fmo3, Flavin-containing monooxygenase 3 (Q9EQ76; physiological direction left-to-right; by similarity)
- Sus scrofa (Pig): FMO1, Flavin-containing monooxygenase 1 (P16549; physiological direction left-to-right; by similarity)

Literature: PMID:32156684
